Organism: Proteus mirabilis (strain HI4320)

Sub-pathway: nicotinate D-ribonucleotide from nicotinate
Step 1 of 1: Nicotinate phosphoribosyltransferase, gene pncB (PMI0767), UniProt B4EVC0, EC 6.3.4.21
  5-phospho-alpha-D-ribose 1-diphosphate + nicotinate + ATP + H2O = nicotinate beta-D-ribonucleotide + ADP + phosphate + diphosphate [RHEA:36163]
  Evidence for the pathway: by sequence model

Pathway: NAD(+) biosynthesis (cofactor biosynthesis) in Proteus mirabilis (strain HI4320).
